toluene-4-sulfonate + NADH + O2 + H(+) = 4-(hydroxymethyl)benzenesulfonate + NAD(+) + H2O
Rhea reaction RHEA:51024

Left side:
- toluene-4-sulfonate: CHEBI:27023; formula C7H7O3S, charge -1; SMILES Cc1ccc(S(=O)(=O)[O-])cc1
- NADH [NADH(2−)]: CHEBI:57945; formula C21H27N7O14P2, charge -2; SMILES NC(=O)C1=CN([C@@H]2O[C@H](COP(=O)([O-])OP(=O)([O-])OC[C@H]3O[C@@H](n4cnc5c(N)ncnc54)[C@H](O)[C@@H]3O)[C@@H](O)[C@H]2O)C=CC1
- O2 [dioxygen]: CHEBI:15379; formula O2, charge 0; SMILES O=O
- H(+) [hydron]: CHEBI:15378; formula H, charge 1; SMILES [H+]
Right side:
- 4-(hydroxymethyl)benzenesulfonate: CHEBI:11944; formula C7H7O4S, charge -1; SMILES O=S(=O)([O-])c1ccc(CO)cc1
- NAD(+) [NAD(1−)]: CHEBI:57540; formula C21H26N7O14P2, charge -1; SMILES NC(=O)c1ccc[n+]([C@@H]2O[C@H](COP(=O)([O-])OP(=O)([O-])OC[C@H]3O[C@@H](n4cnc5c(N)ncnc54)[C@H](O)[C@@H]3O)[C@@H](O)[C@H]2O)c1
- H2O [water]: CHEBI:15377; formula H2O, charge 0; SMILES O
Reaction SMILES (left to right): CC1=CC=C(S(=O)(=O)[O-])C=C1.NC(=O)C1=CN([C@@H]2O[C@H](COP(=O)([O-])OP(=O)([O-])OC[C@H]3O[C@@H](N4C=NC5=C4N=CN=C5N)[C@H](O)[C@@H]3O)[C@@H](O)[C@H]2O)C=CC1.O=O.[H+]>>O=S(=O)([O-])C1=CC=C(CO)C=C1.NC(=O)C1=CC=C[N+]([C@@H]2O[C@H](COP(=O)([O-])OP(=O)([O-])OC[C@H]3O[C@@H](N4C=NC5=C4N=CN=C5N)[C@H](O)[C@@H]3O)[C@@H](O)[C@H]2O)=C1.[H]O[H]
Status: approved, chemically balanced.
Gene Ontology function: GO:0018652 toluene-sulfonate methyl-monooxygenase activity
Cross-references: MetaCyc TSMOS-RXN; KEGG R05281

Enzymes curated in Swiss-Prot (2 proteins, 1 organisms):
- Comamonas testosteroni (Pseudomonas testosteroni): tsaM1, Toluene-4-sulfonate monooxygenase system iron-sulfur subunit TsaM1 (P94679; experimental; PMID:2050632); tsaM2, Putative toluene-4-sulfonate monooxygenase system iron-sulfur subunit TsaM2 (Q9AHG3)

Literature: PMID:2050632
